Reaction: Sucrose + 1-alpha-D-Galactosyl-myo-inositol <-> Raffinose + myo-Inositol (SABIO-RK)

Vicia faba: galactinol---sucrose galactosyltransferase (EC 2.4.1.82). Source: The function of myo-inositol in the biosynthesis of raffinose. Purification and characterization of galactinol:sucrose 6-galactosyltransferase from Vicia faba seeds (PMID 4774118).
  1-alpha-D-Galactosyl-myo-inositol + Sucrose => myo-Inositol + Raffinose; tissue seed; pH 7.2, 32 °C; concentration(Sucrose) 0.0004 M, concentration(1-alpha-D-Galactosyl-myo-inositol) 0.002 to 0.05 M, Km(1-alpha-D-Galactosyl-myo-inositol) 0.007 M
  1-alpha-D-Galactosyl-myo-inositol + Sucrose => myo-Inositol + Raffinose; tissue seed; pH 7.2, 32 °C; Km(Sucrose) 0.001 M, concentration(Sucrose) 0.0002 to 0.0015 M, concentration(1-alpha-D-Galactosyl-myo-inositol) 0.02 M
  Sucrose + 1-alpha-D-Galactosyl-myo-inositol => myo-Inositol + Raffinose; tissue seed; pH 7.2, 32 °C; concentration(Sucrose) 0.0002 to 0.0015 M, concentration(1-alpha-D-Galactosyl-myo-inositol) 0.0002 M, Km(Sucrose) 0.0014 M